(+)-copalyl-diphosphate diphosphate-lyase [cyclizing, abieta-7,13-diene-forming]
KEGG reaction R06301

Equation:
Copalyl diphosphate <=> (-)-Abietadiene + Diphosphate

Compounds:
* Diphosphate (C00013, H4P2O7)
* (-)-Abietadiene (C11878, C20H32)
* Copalyl diphosphate (C11901, C20H36O7P2)

Substrate-product pairs:
* (-)-Abietadiene / Copalyl diphosphate (RC01495)

Pathways:
* Diterpenoid biosynthesis (map00904)
* Metabolic pathways (map01100)
* Biosynthesis of secondary metabolites (map01110)

Enzymes:
* abieta-7,13-diene synthase (EC 4.2.3.18)

Orthologs:
* abietadiene/neoabietadiene/copalyl diphosphate synthase (AG22, K12927)

Cross-references:
* RHEA: 13876
